Relations of Homo sapiens VAT1L in Comparative Toxicogenomics Database, through Pathway Commons
This database curates links between chemicals and genes. Its gene-to-gene pairs are inferred by rule, often only because both genes are linked to the same chemical, so the cited papers may not show a direct effect.

VAT1L has its expression controlled by FGF2 [PMID 37664457]; NOG [PMID 27188386].
VAT1L is affected by 17beta-estradiol [PMID 31614463]; 2,2',5,5'-tetrachlorobiphenyl [PMID 36804509]; 4,4'-sulfonyldiphenol [PMID 31601247]; 5-aza-2'-deoxycytidine [PMID 23300844]; Aflatoxin B2 alpha [PMID 30157460]; S-(1,2-dichlorovinyl)-L-cysteine [PMID 35811015]; aflatoxin B1 [PMID 30157460]; all-trans-retinoic acid [PMID 21934132]; benzo[a]pyrene [PMID 27901495, 30157460]; benzo[e]pyrene [PMID 30157460]; bis(2-ethylhexyl) phthalate [PMID 31163220]; bisphenol A [PMID 29275510, 37567409, 37664457]; carbamazepine [PMID 25979313]; cisplatin [PMID 23300844]; dioxygen [PMID 26516004]; dorsomorphin [PMID 27188386]; doxorubicin [PMID 29803840]; entinostat [PMID 26272509, 27188386]; lead(0) [PMID 28903495]; lipopolysaccharide [PMID 35811015]; methapyrilene [PMID 30157460]; methylarsonous acid [PMID 24625837]; methylmercury chloride [PMID 28001369]; silicon dioxide [PMID 23806026]; sodium arsenite [PMID 28589171].
VAT1L is affected by sunitinib [PMID 31533062]; temozolomide [PMID 31758290]; trichostatin A [PMID 24935251, 26272509, 27188386]; triclosan [PMID 30510588]; valproic acid [PMID 19101580, 23179753, 25716160, 25979313, 26272509, 27188386 and 1 more].